# O1a-O7a:*-C7a:C1b-C1b; O1a-O7a:*-C7a:C1b-C1b
KEGG reaction class RC02024 (atom-type changes at the reaction centre, the different atoms and the matched atoms)

Substrate-product pairs:
Ternatin A1 / Ternatin C5
Gentiodelphin / Delphinidin 3,5,3'-triglucoside

Reactions:
Ternatin C5 <=> Ternatin A1 (R07915)
Delphinidin 3,5,3'-triglucoside <=> Gentiodelphin (R07925)
